Plant innate immune defense process against Sclerotinia sclerotiorum infection
Recent Advances in Mechanisms of Plant Defense to Sclerotinia sclerotiorum. Zheng Wang, et al. Front Plant Sci. 2019;10:1314. PMC6813280, F1

Schematic model of plant innate immune defense process against Sclerotinia sclerotiorum infection. In the model, plant defense process can be split into (I) recognition, (II) signal-transduction, and (III) defense response. (I) Plant recognition of MAMPs (or PAMPs) and DAMPs are detected by PRRs in apoplast. The SCFE1–RLP30/SOBIR1/BAK1 recognition, a classical PAMP–PRR recognition mode, is shown. PRRs of other MAMPs and the recognition of OGs, typical DAMPs, by WAK1 remain to be identified. Additionally, potential effectors secreted by S. sclerotiorum may recognized by potential NBS-LRRs R protein in cytoplasm. (II) The signal-transduction is performed by the MAP kinase cascade or MAPK-independent pathways. In response to S. sclerotiorum infection, the MAPK-independent pathways, such as calcium (Ca) signaling pathway, are also involved. In the Ca signaling pathway, firstly the NC may be activated by unknown PAMP(s) to produce cAMP and cGMP. Subsequently, the two cyclic nucleotides activate Ca2+ channels such as CNGCs, resulting in a Ca2+ elevation in the cytoplasm. Then the signal of the cytosolic Ca2+ elevation is transduced by Ca2+ sensor proteins, such as CaMs, CDPKs as well as CRKs. Further, CDPKs phosphorylate and activate RBOHD/F, resulting in ROS accumulation. However, substrates of CRKs are not yet identified under the pathogen infection. Importantly, many signal molecules, including SA, JA, ET, auxin, ABA, NO as well as ROS, play key roles in the signal-transduction. (III) These signals direct various nuclear proteins including transcription factors, transcription activators as well as protein kinases, such as WRKY33, CAMTA3 and CCaMK, to activate specific defense responses, including pathogenesis-related proteins, ROS production, detoxification, oxidative protection, callose deposition camalexin production and other specialized secondary metabolites. Partition of the defense process is generally according to the ref. (), and the model is expounded in the following text. PR1, pathogenesis-related protein1; MAMPs, microbial associated molecular patterns; DAMPs, damage-associated molecular patterns; PG, polygalacturonases; RLPs, receptor-like proteins; BAK1, BR insensitive1-associated receptor kinase1; SOBIR1, suppressor of BIR1 BIR1-1; WAK1, wall-associated kinase 1; RLK, receptor-like kinase; BIK1, Botrytis-induced kinase1; NBS-LRR, nucleotide-binding site-leucinerich repeat; MAPK, mitogen activated protein kinase; MAPKKKs, MAPK kinase kinases; MAPKKs, MAPK kinases; MKS1, MPK4 substrate 1; SA, salicylate; JAs, jasmonates; ET, ethylene; EIN2, ethylene insensitive 2; ABA, abscisic acid; NO, nitric oxide; NPR1, nonexpressor of PR1; COI1, the coronatine- insensitive protein 1, and MED16, mediator complex subunit; NC, nucleotidyl cyclase; CNGC, cyclic nucleotide gated channel; ATP, adenosine triphosphate; GTP, guanosine triphosphate; cAMP, cyclic adenosine monophosphate; cGMP, cyclic guanosine monophosphate; NC, nucleotidyl cyclase; CaM, calmodulin; CDPK, calcium-dependent protein kinase; CRK, CDPK-related kinase; RBOH, respiratory burst oxidase homologue; SOD, superoxide dismutase; CCaMK, Ca and CaM-dependent protein kinase; CAMTA3, CaM-binding transcription activator3.

Possible Homo sapiens genes, matched automatically to the figure's text: BAK1, KRIT1, CUX1, MAP3K1, MAP2K4, MKS1, TXK, SOD1, SOD2, SOD3
